Organism: Escherichia coli
Category: Metabolite Pathway / Metabolic

Description
The biosynthesis of ubiquinol starts the interaction of 4-hydroxybenzoic acid interacting with an octaprenyl diphosphate. The former compound comes from the chorismate interacting with a chorismate lyase resulting in the release of a pyruvic acid and a 4-hydroxybenzoic acid. On the other hand, the latter compound, octaprenyl diphosphate is the result of a farnesyl pyrophosphate interacting with an isopentenyl pyrophosphate through an octaprenyl diphosphate synthase resulting in the release of a pyrophosphate and an octaprenyl diphosphate. The 4-hydroxybenzoic acid interacts with octaprenyl diphosphate through a 4-hydroxybenzoate octaprenyltransferase resulting in the release of a pyrophosphate and a 3-octaprenyl-4-hydroxybenzoate. The latter compound then interacts with a hydrogen ion through a 3-octaprenyl-4-hydroxybenzoate carboxy-lyase resulting in the release of a carbon dioxide and a 2-octaprenylphenol. The latter compound interacts with an oxygen molecule and a hydrogen ion through a NADPH driven 2-octaprenylphenol hydroxylase resulting in a NADP, a water molecule and a 2-octaprenyl-6-hydroxyphenol. The 2-octaprenyl-6-hydroxyphenol interacts with an S-adenosylmethionine through a bifunctional 3-demethylubiquinone-8 3-O-methyltransferase and 2-octaprenyl-6-hydroxyphenol methylase resulting in the release of a hydrogen ion, an s-adenosylhomocysteine and a 2-methoxy-6-(all-trans-octaprenyl)phenol. The latter compound then interacts with an oxygen molecule and a hydrogen ion through a NADPH driven 2-octaprenyl-6-methoxyphenol hydroxylase resulting in a NADP, a water molecule and a 2-methoxy-6-all trans-octaprenyl-2-methoxy-1,4-benzoquinol. The latter compound interacts with a S-adenosylmethionine through a bifunctional 2-octaprenyl-6-methoxy-1,4-benzoquinone methylase and S-adenosylmethionine:2-DMK methyltransferase resulting in a s-adenosylhomocysteine, a hydrogen ion and a 6-methoxy-3-methyl-2-all-trans-octaprenyl-1,4-benzoquinol. The 6-methoxy-3-methyl-2-all-trans-octaprenyl-1,4-benzoquinol. interacts with a reduced acceptor, an oxygen molecule through a 2-octaprenyl-3-methyl-6-methoxy-1,4-benzoquinone hydroxylase resulting in the release of a water molecule, an oxidized electron acceptor and a 3-demethylubiquinol-8. The latter compound then interacts with a S-adenosylmethionine through a bifunctional 3-demethylubiquinone-8 3-O-methyltransferase and 2-octaprenyl-6-hydroxyphenol methylase resulting in a hydrogen ion, a S-adenosylhomocysteine and a ubiquinol 8.

Steps
1. Farnesyl pyrophosphate + 5 Isopentenyl pyrophosphate => Octaprenyl diphosphate + 5 Pyrophosphate; enzyme: octaprenyl diphosphate synthase (ispB); EC 2.5.1.90
2. Chorismate => 4-Hydroxybenzoic acid + Pyruvic acid; enzyme: Chorismate--pyruvate lyase (ubiC); EC 4.1.3.40
3. 4-Hydroxybenzoic acid + Octaprenyl diphosphate => 3-Octaprenyl-4-hydroxybenzoate + Pyrophosphate; enzyme: 4-hydroxybenzoate octaprenyltransferase (ubiA); EC 2.5.1.-
4. 3-Octaprenyl-4-hydroxybenzoate + Hydrogen Ion => Carbon dioxide + 2-Octaprenylphenol; enzyme: 3-octaprenyl-4-hydroxybenzoate carboxy-lyase (ubiD); EC 4.1.1.-
5. Hydrogen Ion + Oxygen + 2-Octaprenylphenol + NADPH => 2-Octaprenyl-6-hydroxyphenol + Water + NADP; enzyme: 2-octaprenylphenol hydroxylase (ubiI); EC 1.14.13.-
6. 2-Octaprenyl-6-hydroxyphenol + S-Adenosylmethionine => S-Adenosylhomocysteine + 2-methoxy-6-(all-trans-octaprenyl)phenol + Hydrogen Ion; enzyme: bifunctional 3-demethylubiquinone-8 3-O-methyltransferase and 2-octaprenyl-6-hydroxyphenol methylase (ubiG); EC 2.1.1.222
7. 2-methoxy-6-(all-trans-octaprenyl)phenol + Hydrogen Ion + Oxygen + NADPH => Water + 2-methoxy-6-all trans-octaprenyl-2-methoxy-1,4-benzoquinol + NADP; enzyme: 2-octaprenyl-6-methoxyphenol hydroxylase (ubiH); EC 1.14.13.-
8. 2-methoxy-6-all trans-octaprenyl-2-methoxy-1,4-benzoquinol + S-Adenosylmethionine => S-Adenosylhomocysteine + Hydrogen Ion + 2-Octaprenyl-3-methyl-6-methoxy-1,4-benzoquinol; enzyme: Ubiquinone/menaquinone biosynthesis methyltransferase ubiE (ubiE)
9. Reduced acceptor + Oxygen + 2-Octaprenyl-3-methyl-6-methoxy-1,4-benzoquinol => 2-Octaprenyl-3-methyl-5-hydroxy-6-methoxy-1,4-benzoquinol + Water + oxidized electron acceptor; enzyme: 2-octaprenyl-3-methyl-6-methoxy-1,4-benzoquinol hydroxylase (ubiF); EC 1.14.13.-
10. 2-Octaprenyl-3-methyl-5-hydroxy-6-methoxy-1,4-benzoquinol + S-Adenosylmethionine => S-Adenosylhomocysteine + Hydrogen Ion + Ubiquinol-8; enzyme: bifunctional 3-demethylubiquinone-8 3-O-methyltransferase and 2-octaprenyl-6-hydroxyphenol methylase (ubiG)

Linked pathways
Chorismate Biosynthesis (SMP0000836) via Chorismate; Secondary Metabolites: Methylerythritol Phosphate and Polyisoprenoid Biosynthesis (SMP0000974) via Farnesyl pyrophosphate; Oxidative Phosphorylation (SMP0000936) via Ubiquinol-8

Proteins
Chorismate--pyruvate lyase (ubiC, P26602); 3-demethylubiquinone-9 3-methyltransferase (ubiG, P17993); Ubiquinone/menaquinone biosynthesis methyltransferase ubiE (ubiE, P0A887); 2-octaprenylphenol hydroxylase (ubiI, P25535); 2-octaprenyl-3-methyl-6-methoxy-1,4-benzoquinol hydroxylase (ubiF, P75728); 2-octaprenyl-6-methoxyphenol hydroxylase (ubiH, P25534); 3-octaprenyl-4-hydroxybenzoate carboxy-lyase (ubiD, P0AAB4); Octaprenyl-diphosphate synthase (ispB, P0AD57); 4-hydroxybenzoate octaprenyltransferase (ubiA, P0AGK1)

Metabolites
2-Octaprenyl-3-methyl-5-hydroxy-6-methoxy-1,4-benzoquinol; 2-Octaprenyl-3-methyl-6-methoxy-1,4-benzoquinol; 2-Octaprenyl-6-hydroxyphenol; 2-Octaprenylphenol; 2-methoxy-6-(all-trans-octaprenyl)phenol; 2-methoxy-6-all trans-octaprenyl-2-methoxy-1,4-benzoquinol; 3-Octaprenyl-4-hydroxybenzoate; 4-Hydroxybenzoic acid; Carbon dioxide; Chorismate; Farnesyl pyrophosphate; Hydrogen Ion; Isopentenyl pyrophosphate; NADP; NADPH; Octaprenyl diphosphate; Oxygen; Pyrophosphate; Pyruvic acid; Reduced acceptor; S-Adenosylhomocysteine; S-Adenosylmethionine; Ubiquinol-8; Water; oxidized electron acceptor

References
PMID 365223, PMID 1644192, PMID 1644758, PMID 1512213, PMID 8037730, PMID 8312607, PMID 9278503, PMID 8409922, PMID 4552989, PMID 1584020, PMID 1379743, PMID 25232178, PMID 26679598, PMID 30424831

Pathway: Secondary Metabolites: Ubiquinol Biosynthesis 2 (SMP0002050, PW002036)